Reaction catalysed:
- alpha-ribazole + adenosylcob(III)inamide-GDP = adenosylcob(III)alamin + GMP + H(+)
- alpha-ribazole 5'-phosphate + adenosylcob(III)inamide-GDP = adenosylcob(III)alamin 5'-phosphate + GMP + H(+)
Rhea reactions: alpha-ribazole + adenosylcob(III)inamide-GDP = adenosylcob(III)alamin + GMP + H(+) (RHEA:16049); alpha-ribazole 5'-phosphate + adenosylcob(III)inamide-GDP = adenosylcob(III)alamin 5'-phosphate + GMP + H(+) (RHEA:23560)
Cofactors recorded on its proteins: Mg(2+) (247)
Pathways recorded on its proteins:
- Cofactor biosynthesis; adenosylcobalamin biosynthesis; adenosylcobalamin from cob(II)yrinate a,c-diamide (247)

Swiss-Prot proteins (247 in 246 organisms):
- Acetivibrio thermocellus (strain ATCC 27405 / DSM 1237 / JCM 9322 / NBRC 103400 / NCIMB 10682 / NRRL B-4536 / VPI 7372) (Clostridium thermocellum): cobS (A3DK68)
- Acinetobacter baumannii (strain ACICU): cobS (B2HZL6)
- Acinetobacter baumannii (strain ATCC 17978 / DSM 105126 / CIP 53.77 / LMG 1025 / NCDC KC755 / 5377): cobS (A3M596)
- Albidiferax ferrireducens (strain ATCC BAA-621 / DSM 15236 / T118) (Rhodoferax ferrireducens): cobS (Q21V77)
- Alkalilimnicola ehrlichii (strain ATCC BAA-1101 / DSM 17681 / MLHE-1): cobS (Q0A4T1)
- Alkaliphilus metalliredigens (strain QYMF): cobS (A6TU75)
- Alkaliphilus oremlandii (strain OhILAs) (Clostridium oremlandii (strain OhILAs)): cobS (A8MIW2)
- Archaeoglobus fulgidus (strain ATCC 49558 / DSM 4304 / JCM 9628 / NBRC 100126 / VC-16): cobS1 (O30198), cobS2 (O27961)
- Aromatoleum aromaticum (strain DSM 19018 / LMG 30748 / EbN1) (Azoarcus sp. (strain EbN1)): cobS (Q5P2R7)
- Azorhizobium caulinodans (strain ATCC 43989 / DSM 5975 / JCM 20966 / LMG 6465 / NBRC 14845 / NCIMB 13405 / ORS 571): cobS (A8ID91)
- Bradyrhizobium diazoefficiens (strain JCM 10833 / BCRC 13528 / IAM 13628 / NBRC 14792 / USDA 110): cobS (Q89Q75)
- Brevibacillus brevis (strain 47 / JCM 6285 / NBRC 100599): cobS (C0Z7H6)
- Brucella abortus (strain 2308): cobS (Q2YNK8)
- Brucella abortus (strain S19): cobS (B2S5A0)
- Brucella abortus biovar 1 (strain 9-941): cobS (Q57DP0)
- Brucella anthropi (strain ATCC 49188 / DSM 6882 / CCUG 24695 / JCM 21032 / LMG 3331 / NBRC 15819 / NCTC 12168 / Alc 37) (Ochrobactrum anthropi): cobS (A6X1H1)
- Brucella canis (strain ATCC 23365 / NCTC 10854 / RM-666): cobS (A9MAN9)
- Brucella melitensis biotype 1 (strain ATCC 23456 / CCUG 17765 / NCTC 10094 / 16M): cobS (Q8YGQ8)
- Brucella melitensis biotype 2 (strain ATCC 23457): cobS (C0RIJ9)
- Brucella ovis (strain ATCC 25840 / 63/290 / NCTC 10512): cobS (A5VQ44)
- Brucella suis (strain ATCC 23445 / NCTC 10510): cobS (B0CLJ1)
- Brucella suis biovar 1 (strain 1330): cobS (Q8G156)
- Caldanaerobacter subterraneus subsp. tengcongensis (strain DSM 15242 / JCM 11007 / NBRC 100824 / MB4) (Thermoanaerobacter tengcongensis): cobS (Q8RCN8)
- Carboxydothermus hydrogenoformans (strain ATCC BAA-161 / DSM 6008 / Z-2901): cobS (Q3AE01)
- Chlorobaculum parvum (strain DSM 263 / NCIMB 8327) (Chlorobium vibrioforme subsp. thiosulfatophilum): cobS (B3QNS4)
- Chlorobaculum tepidum (strain ATCC 49652 / DSM 12025 / NBRC 103806 / TLS) (Chlorobium tepidum): cobS (Q8KDU6)
- Chlorobium chlorochromatii (strain CaD3): cobS (Q3ARQ6)
- Chlorobium phaeobacteroides (strain BS1): cobS (B3EJP7)
- Chlorobium phaeovibrioides (strain DSM 265 / 1930) (Prosthecochloris vibrioformis (strain DSM 265)): cobS (A4SEC9)
- Citrobacter koseri (strain ATCC BAA-895 / CDC 4225-83 / SGSC4696): cobS (A8AER0)
- Clostridioides difficile (strain 630) (Peptoclostridium difficile): cobS (Q180T5)
- Clostridium acetobutylicum (strain ATCC 824 / DSM 792 / JCM 1419 / IAM 19013 / LMG 5710 / NBRC 13948 / NRRL B-527 / VKM B-1787 / 2291 / W): cobS (Q97JA2)
- Clostridium beijerinckii (strain ATCC 51743 / NCIMB 8052) (Clostridium acetobutylicum): cobS (A6LSW5)
- Clostridium botulinum (strain 657 / Type Ba4): cobS (C3L2A5)
- Clostridium botulinum (strain ATCC 19397 / Type A): cobS (A7FS72)
- Clostridium botulinum (strain Alaska E43 / Type E3): cobS (B2UXE0)
- Clostridium botulinum (strain Eklund 17B / Type B): cobS (B2TPF2)
- Clostridium botulinum (strain Hall / ATCC 3502 / NCTC 13319 / Type A): cobS (A5I013)
- Clostridium botulinum (strain Kyoto / Type A2): cobS (C1FUP2)
- Clostridium botulinum (strain Langeland / NCTC 10281 / Type F): cobS (A7GBL1)
- Clostridium botulinum (strain Loch Maree / Type A3): cobS (B1KX15)
- Clostridium botulinum (strain Okra / Type B1): cobS (B1IGK6)
- Clostridium kluyveri (strain ATCC 8527 / DSM 555 / NBRC 12016 / NCIMB 10680 / K1): cobS (A5N2J8)
- Clostridium kluyveri (strain NBRC 12016): cobS (B9E675)
- Clostridium novyi (strain NT): cobS (A0Q0K0)
- Clostridium perfringens (strain 13 / Type A): cobS (Q8XLK5)
- Clostridium perfringens (strain ATCC 13124 / DSM 756 / JCM 1290 / NCIMB 6125 / NCTC 8237 / Type A): cobS (Q0TRK3)
- Clostridium perfringens (strain SM101 / Type A): cobS (Q0STX5)
- Clostridium tetani (strain Massachusetts / E88): cobS (Q897L5)
- Corynebacterium diphtheriae (strain ATCC 700971 / NCTC 13129 / Biotype gravis): cobS (Q6NG92)
- Corynebacterium efficiens (strain DSM 44549 / YS-314 / AJ 12310 / JCM 11189 / NBRC 100395): cobS (Q8FNQ1)
- Corynebacterium glutamicum (strain ATCC 13032 / DSM 20300 / JCM 1318 / BCRC 11384 / CCUG 27702 / LMG 3730 / NBRC 12168 / NCIMB 10025 / NRRL B-2784 / 534): cobS (Q8NNJ7)
- Corynebacterium glutamicum (strain R): cobS (A4QFR6)
- Deinococcus radiodurans (strain ATCC 13939 / DSM 20539 / JCM 16871 / CCUG 27074 / LMG 4051 / NBRC 15346 / NCIMB 9279 / VKM B-1422 / R1): cobS (Q9RYR9)
- Desulfitobacterium hafniense (strain Y51): cobS (Q24VN7)
- Desulforamulus reducens (strain ATCC BAA-1160 / DSM 100696 / MI-1) (Desulfotomaculum reducens): cobS (A4J804)
- Ectopseudomonas mendocina (strain ymp) (Pseudomonas mendocina): cobS (A4XT57)
- Escherichia coli (strain 55989 / EAEC): cobS (B7L917)
- Escherichia coli (strain ATCC 8739 / DSM 1576 / NBRC 3972 / NCIMB 8545 / WDCM 00012 / Crooks): cobS (B1IZQ8)
- Escherichia coli (strain K12 / DH10B): cobS (B1X6T0)
- Escherichia coli (strain K12 / MC4100 / BW2952): cobS (C4ZQQ5)
- Escherichia coli (strain K12): cobS (P36561)
- Escherichia coli (strain SE11): cobS (B6I829)
- Escherichia coli (strain SMS-3-5 / SECEC): cobS (B1LPV6)
- Escherichia coli O127:H6 (strain E2348/69 / EPEC): cobS (B7UT21)
- Escherichia coli O139:H28 (strain E24377A / ETEC): cobS (A7ZNF6)
- Escherichia coli O157:H7: cobS (Q8X8U9)
- Escherichia coli O157:H7 (strain EC4115 / EHEC): cobS (B5YSS1)
- Escherichia coli O17:K52:H18 (strain UMN026 / ExPEC): cobS (B7NC26)
- Escherichia coli O45:K1 (strain S88 / ExPEC): cobS (B7MDB8)
- Escherichia coli O6:H1 (strain CFT073 / ATCC 700928 / UPEC): cobS (Q8FGA4)
- Escherichia coli O6:K15:H31 (strain 536 / UPEC): cobS (Q0TGE0)
- Escherichia coli O7:K1 (strain IAI39 / ExPEC): cobS (B7NR82)
- Escherichia coli O8 (strain IAI1): cobS (B7M3C8)
- Escherichia coli O81 (strain ED1a): cobS (B7MWP9)
- Escherichia coli O9:H4 (strain HS): cobS (A8A1K6)
- Fervidobacterium nodosum (strain ATCC 35602 / DSM 5306 / Rt17-B1): cobS (A7HMT2)
- Frankia casuarinae (strain DSM 45818 / CECT 9043 / HFP020203 / CcI3): cobS (Q2J8A4)
- Fusobacterium nucleatum subsp. nucleatum (strain ATCC 25586 / DSM 15643 / BCRC 10681 / CIP 101130 / JCM 8532 / KCTC 2640 / LMG 13131 / VPI 4355): cobS (Q8R666)
- Geobacillus kaustophilus (strain HTA426): cobS (Q5KXP1)
- Geobacillus sp. (strain WCH70): cobS (C5D3K0)
- Geobacillus thermodenitrificans (strain NG80-2): cobS (A4IQD8)
- Geotalea daltonii (strain DSM 22248 / JCM 15807 / FRC-32) (Geobacter daltonii): cobS (B9LZU3)
- Gillisella ampelina (strain ATCC BAA-846 / DSM 112012 / S4) (Agrobacterium vitis): cobS (B9JW08)
- Halalkalibacterium halodurans (strain ATCC BAA-125 / DSM 18197 / FERM 7344 / JCM 9153 / C-125) (Bacillus halodurans): cobS (Q9KCH9)
- Halobacterium salinarum (strain ATCC 700922 / JCM 11081 / NRC-1) (Halobacterium halobium): cobS (Q9HPL2)
- Haloquadratum walsbyi (strain DSM 16790 / HBSQ001): cobS (Q18KB3)
- Halorubrum lacusprofundi (strain ATCC 49239 / DSM 5036 / JCM 8891 / ACAM 34): cobS (B9LRL5)
- Herpetosiphon aurantiacus (strain ATCC 23779 / DSM 785 / 114-95): cobS (A9AYY2)
- Klebsiella pneumoniae subsp. pneumoniae (strain ATCC 700721 / MGH 78578): cobS (A6TBB1)
- Klebsiella variicola (strain 342) (Klebsiella pneumoniae): cobS (B5XPI1)
- Kosmotoga olearia (strain ATCC BAA-1733 / DSM 21960 / TBF 19.5.1): cobS (C5CE71)
- Lachnoclostridium phytofermentans (strain ATCC 700394 / DSM 18823 / ISDg) (Clostridium phytofermentans): cobS (A9KMP0)
- Laribacter hongkongensis (strain HLHK9): cobS (C1D6F9)
- Leptospira biflexa serovar Patoc (strain Patoc 1 / ATCC 23582 / Paris): cobS (B0SNZ5)
- Leptospira biflexa serovar Patoc (strain Patoc 1 / Ames): cobS (B0SFE6)
- Leptospira interrogans serogroup Icterohaemorrhagiae serovar Lai (strain 56601): cobS (Q8EYK8)
- Leptospira interrogans serogroup Icterohaemorrhagiae serovar copenhageni (strain Fiocruz L1-130): cobS (Q72M34)
- Leptothrix cholodnii (strain ATCC 51168 / LMG 8142 / SP-6) (Leptothrix discophora (strain SP-6)): cobS (B1Y854)
- Listeria innocua serovar 6a (strain ATCC BAA-680 / CLIP 11262): cobS (Q92CQ9)
- Listeria monocytogenes serotype 4a (strain HCC23): cobS (B8DC84)
- Listeria monocytogenes serotype 4b (strain CLIP80459): cobS (C1L254)
- Listeria monocytogenes serotype 4b (strain F2365): cobS (Q720T3)
- Listeria monocytogenes serovar 1/2a (strain ATCC BAA-679 / EGD-e): cobS (Q8Y7X1)
- Listeria welshimeri serovar 6b (strain ATCC 35897 / DSM 20650 / CCUG 15529 / CIP 8149 / NCTC 11857 / SLCC 5334 / V8): cobS (A0AHP2)
- Mesorhizobium japonicum (strain LMG 29417 / CECT 9101 / MAFF 303099) (Mesorhizobium loti (strain MAFF 303099)): cobS (Q98KP0)
- Methanocaldococcus jannaschii (strain ATCC 43067 / DSM 2661 / JAL-1 / JCM 10045 / NBRC 100440) (Methanococcus jannaschii): cobS (Q58833)
- Methanocella arvoryzae (strain DSM 22066 / NBRC 105507 / MRE50): cobS (Q0W1P5)
- Methanococcoides burtonii (strain DSM 6242 / NBRC 107633 / OCM 468 / ACE-M): cobS (Q12UB0)
- Methanopyrus kandleri (strain AV19 / DSM 6324 / JCM 9639 / NBRC 100938): cobS (Q8TUT2)
- Methanosarcina acetivorans (strain ATCC 35395 / DSM 2834 / JCM 12185 / C2A): cobS (Q8TS66)
- Methanosarcina barkeri (strain Fusaro / DSM 804): cobS (Q465W3)
- Methanosarcina mazei (strain ATCC BAA-159 / DSM 3647 / Goe1 / Go1 / JCM 11833 / OCM 88) (Methanosarcina frisia): cobS (Q8PVB4)
- Methanothermobacter thermautotrophicus (strain ATCC 29096 / DSM 1053 / JCM 10044 / NBRC 100330 / Delta H) (Methanobacterium thermoautotrophicum): cobS (O27184)
- Mycobacterium avium (strain 104): cobS (A0QEZ8)
- Mycobacterium bovis (strain ATCC BAA-935 / AF2122/97): cobS (Q7VEN6)
- Mycobacterium bovis (strain BCG / Pasteur 1173P2): cobS (A1KKQ0)
- Mycobacterium bovis (strain BCG / Tokyo 172 / ATCC 35737 / TMC 1019): cobS (C1AQC3)
- Mycobacterium marinum (strain ATCC BAA-535 / M): cobS (B2HGX7)
- Mycobacterium sp. (strain JLS): cobS (A3Q1R8)
- Mycobacterium sp. (strain KMS): cobS (A1UIA4)
- Mycobacterium sp. (strain MCS): cobS (Q1B6S1)
- Mycobacterium tuberculosis (strain ATCC 25177 / H37Ra): cobS (A5U4N6)
- Mycobacterium tuberculosis (strain ATCC 25618 / H37Rv): cobS (P9WP91)
- Mycobacterium tuberculosis (strain CDC 1551 / Oshkosh): cobS (P9WP90)
- Mycobacterium ulcerans (strain Agy99): cobS (A0PTP3)
- Mycolicibacterium gilvum (strain PYR-GCK) (Mycobacterium gilvum (strain PYR-GCK)): cobS (A4TBJ8)
- Mycolicibacterium paratuberculosis (strain ATCC BAA-968 / K-10) (Mycobacterium paratuberculosis): cobS (Q73YK6)
- Mycolicibacterium smegmatis (strain ATCC 700084 / mc(2)155) (Mycobacterium smegmatis): cobS (A0R065)
- Mycolicibacterium vanbaalenii (strain DSM 7251 / JCM 13017 / BCRC 16820 / KCTC 9966 / NRRL B-24157 / PYR-1) (Mycobacterium vanbaalenii): cobS (A1TB16)
- Nitratidesulfovibrio vulgaris (strain ATCC 29579 / DSM 644 / CCUG 34227 / NCIMB 8303 / VKM B-1760 / Hildenborough) (Desulfovibrio vulgaris): cobS (Q72DL5)
- Nitratidesulfovibrio vulgaris (strain DP4) (Desulfovibrio vulgaris): cobS (A1VF70)
- Nitratidesulfovibrio vulgaris (strain DSM 19637 / Miyazaki F) (Desulfovibrio vulgaris): cobS (B8DRQ3)
- Nocardioides sp. (strain ATCC BAA-499 / JS614): cobS (A1SJN0)
- Nostoc sp. (strain PCC 7120 / SAG 25.82 / UTEX 2576): cobS (Q8YZS8)
- Novosphingobium aromaticivorans (strain ATCC 700278 / DSM 12444 / CCUG 56034 / CIP 105152 / NBRC 16084 / F199): cobS (Q2GBJ9)
- Pelodictyon phaeoclathratiforme (strain DSM 5477 / BU-1): cobS (B4SH93)
- Picrophilus torridus (strain ATCC 700027 / DSM 9790 / JCM 10055 / NBRC 100828 / KAW 2/3): cobS (Q6L174)
- Polaromonas naphthalenivorans (strain CJ2): cobS (A1VJY2)
- Polaromonas sp. (strain JS666 / ATCC BAA-500): cobS (Q12FJ6)
- Prochlorococcus marinus (strain MIT 9303): cobS (A2CCL0)
- Prochlorococcus marinus (strain MIT 9313): cobS (Q7V4T2)
- Prochlorococcus marinus (strain SARG / CCMP1375 / SS120): cobS (Q7VDR6)
- Prosthecochloris aestuarii (strain DSM 271 / SK 413): cobS (B4S891)
- Pseudoalteromonas atlantica (strain T6c / ATCC BAA-1087): cobS (Q15WS4)
- Pseudomonas aeruginosa (strain ATCC 15692 / DSM 22644 / CIP 104116 / JCM 14847 / LMG 12228 / 1C / PRS 101 / PAO1): cobS (Q9I463)
- Pseudomonas aeruginosa (strain UCBPP-PA14): cobS (Q02JC2)
- Pseudomonas entomophila (strain DSM 28517 / CCUG 61470 / CECT 7985 / L48): cobS (Q1IDJ5)
- Pseudomonas fluorescens (strain ATCC BAA-477 / NRRL B-23932 / Pf-5): cobS (Q4K8C3)
- Pseudomonas fluorescens (strain Pf0-1): cobS (Q3KFR3)
- Pseudomonas fluorescens (strain SBW25): cobS (C3K0Y6)
- Pseudomonas paraeruginosa (strain DSM 24068 / PA7) (Pseudomonas aeruginosa (strain PA7)): cobS (A6V8S8)
- Pseudomonas putida (strain ATCC 47054 / DSM 6125 / CFBP 8728 / NCIMB 11950 / KT2440): cobS (Q88M93)
- Pseudomonas putida (strain ATCC 700007 / DSM 6899 / JCM 31910 / BCRC 17059 / LMG 24140 / F1): cobS (A5W7Q2)
- Pseudomonas putida (strain GB-1): cobS (B0KT69)
- Pseudomonas putida (strain W619): cobS (B1J1P0)
- Pseudomonas savastanoi pv. phaseolicola (strain 1448A / Race 6) (Pseudomonas syringae pv. phaseolicola (strain 1448A / Race 6)): cobS (Q48FK1)
- Pseudomonas syringae pv. syringae (strain B728a): cobS (Q4ZQ68)
- Pseudomonas syringae pv. tomato (strain ATCC BAA-871 / DC3000): cobS (Q885W4)
- Pyrobaculum aerophilum (strain ATCC 51768 / DSM 7523 / JCM 9630 / CIP 104966 / NBRC 100827 / IM2): cobS (Q8ZZ89)
- Pyrobaculum calidifontis (strain DSM 21063 / JCM 11548 / VA1): cobS (A3MWD7)
- Pyrobaculum islandicum (strain DSM 4184 / JCM 9189 / GEO3): cobS (A1RUA0)
- Pyrococcus abyssi (strain GE5 / Orsay): cobS (Q9V2N1)
- Pyrococcus furiosus (strain ATCC 43587 / DSM 3638 / JCM 8422 / Vc1): cobS (Q8U400)
- Pyrococcus horikoshii (strain ATCC 700860 / DSM 12428 / JCM 9974 / NBRC 100139 / OT-3): cobS (O58111)
- Ralstonia nicotianae (strain ATCC BAA-1114 / GMI1000) (Ralstonia solanacearum): cobS (Q8XWS4)
- Ralstonia pickettii (strain 12J): cobS (B2UAJ1)
- Rhizobium etli (strain ATCC 51251 / DSM 11541 / JCM 21823 / NBRC 15573 / CFN 42): cobS (Q2K7G5)
- Rhizobium etli (strain CIAT 652): cobS (B3PQS4)
- Rhizobium johnstonii (strain DSM 114642 / LMG 32736 / 3841) (Rhizobium leguminosarum bv. viciae): cobS (Q1MFK3)
- Rhizobium leguminosarum bv. trifolii (strain WSM2304): cobS (B5ZSC5)
- Rhizobium meliloti (strain 1021) (Ensifer meliloti) (Sinorhizobium meliloti): cobS (Q92P97)
- Rhizobium rhizogenes (strain K84 / ATCC BAA-868) (Agrobacterium radiobacter): cobS (B9JG16)
- Roseiflexus sp. (strain RS-1): cobS (A5V212)
- Saccharolobus islandicus (strain L.S.2.15 / Lassen #1) (Sulfolobus islandicus): cobS (C3MJX7)
- Saccharolobus islandicus (strain M.14.25 / Kamchatka #1) (Sulfolobus islandicus): cobS (C3MRS8)
- Saccharolobus islandicus (strain M.16.27) (Sulfolobus islandicus): cobS (C3N0R7)
- Saccharolobus islandicus (strain M.16.4 / Kamchatka #3) (Sulfolobus islandicus): cobS (C4KJU4)
- Saccharolobus islandicus (strain Y.G.57.14 / Yellowstone #1) (Sulfolobus islandicus): cobS (C3N903)
- Saccharolobus islandicus (strain Y.N.15.51 / Yellowstone #2) (Sulfolobus islandicus): cobS (C3NMG6)
- Saccharolobus solfataricus (strain ATCC 35092 / DSM 1617 / JCM 11322 / P2) (Sulfolobus solfataricus): cobS (Q97TZ6)
- Salmonella arizonae (strain ATCC BAA-731 / CDC346-86 / RSK2980): cobS (A9MLS7)
- Salmonella choleraesuis (strain SC-B67): cobS (Q57MY0)
- Salmonella dublin (strain CT_02021853): cobS (B5FLY5)
- Salmonella enteritidis PT4 (strain P125109): cobS (B5QYX4)
- Salmonella gallinarum (strain 287/91 / NCTC 13346): cobS (B5RBK7)
- Salmonella heidelberg (strain SL476): cobS (B4T8W9)
- Salmonella newport (strain SL254): cobS (B4SWC6)
- Salmonella paratyphi A (strain AKU_12601): cobS (B5BG59)
- Salmonella paratyphi A (strain ATCC 9150 / SARB42): cobS (Q5PDU1)
- Salmonella paratyphi C (strain RKS4594): cobS (C0Q1Q9)
- Salmonella schwarzengrund (strain CVM19633): cobS (B4TZP6)
- Salmonella typhi: cobS (Q8Z5N8)
- Salmonella typhimurium (strain LT2 / SGSC1412 / ATCC 700720): cobS (Q05602)
- Shewanella amazonensis (strain ATCC BAA-1098 / SB2B): cobS (A1S3L4)
- Shewanella baltica (strain OS155 / ATCC BAA-1091): cobS (A3D7X7)
- Shewanella baltica (strain OS185): cobS (A6WJZ2)
- Shewanella baltica (strain OS195): cobS (A9L3D9)
- Shewanella denitrificans (strain OS217 / ATCC BAA-1090 / DSM 15013): cobS (Q12Q70)
- Shewanella frigidimarina (strain NCIMB 400): cobS (Q086T5)
- Shewanella halifaxensis (strain HAW-EB4): cobS (B0TSP8)
- Shewanella oneidensis (strain ATCC 700550 / JCM 31522 / CIP 106686 / LMG 19005 / NCIMB 14063 / MR-1): cobS (Q8EI17)
- Shewanella pealeana (strain ATCC 700345 / ANG-SQ1): cobS (A8H806)
- Shewanella piezotolerans (strain WP3 / JCM 13877): cobS (B8CJ38)
- Shewanella putrefaciens (strain CN-32 / ATCC BAA-453): cobS (A4Y9P2)
- Shewanella sp. (strain ANA-3): cobS (A0L0D2)
- Shewanella sp. (strain MR-4): cobS (Q0HLZ4)
- Shewanella sp. (strain MR-7): cobS (Q0HRU2)
- Shewanella sp. (strain W3-18-1): cobS (A1RGP2)
- Shewanella woodyi (strain ATCC 51908 / MS32): cobS (B1KH27)
- Shigella boydii serotype 18 (strain CDC 3083-94 / BS512): cobS (B2TWQ9)
- Shigella boydii serotype 4 (strain Sb227): cobS (Q322B3)
- Shigella dysenteriae serotype 1 (strain Sd197): cobS (Q32ED1)
- Shigella flexneri: cobS (Q83R13)
- Shigella flexneri serotype 5b (strain 8401): cobS (Q0T3C3)
- Shigella sonnei (strain Ss046): cobS (Q3Z0K3)
- Sinorhizobium medicae (strain WSM419) (Ensifer medicae): cobS (A6U9W5)
- Sinorhizobium sp: cobV (P29936)
- Stutzerimonas stutzeri (strain A1501) (Pseudomonas stutzeri): cobS (A4VJ44)
- Sulfolobus acidocaldarius (strain ATCC 33909 / DSM 639 / JCM 8929 / NBRC 15157 / NCIMB 11770): cobS (Q4JBK2)
- Sulfurisphaera tokodaii (strain DSM 16993 / JCM 10545 / NBRC 100140 / 7) (Sulfolobus tokodaii): cobS (Q96Y25)
- Synechococcus elongatus (strain ATCC 33912 / PCC 7942 / FACHB-805) (Anacystis nidulans R2): cobS (Q8GMS2)
- Synechococcus sp. (strain ATCC 27144 / PCC 6301 / SAUG 1402/1) (Anacystis nidulans): cobS (Q5N366)
- Synechocystis sp. (strain ATCC 27184 / PCC 6803 / Kazusa): cobS (Q55714)
- Syntrophobacter fumaroxidans (strain DSM 10017 / MPOB): cobS (A0LLI5)
- Thermoanaerobacter pseudethanolicus (strain ATCC 33223 / 39E) (Clostridium thermohydrosulfuricum): cobS (B0KCS0)
- Thermoanaerobacter sp. (strain X514): cobS (B0K2K2)
- Thermococcus gammatolerans (strain DSM 15229 / JCM 11827 / EJ3): cobS (C5A478)
- Thermococcus kodakarensis (strain ATCC BAA-918 / JCM 12380 / KOD1) (Pyrococcus kodakaraensis (strain KOD1)): cobS (Q52454)
- Thermococcus onnurineus (strain NA1): cobS (B6YV94)
- Thermodesulfovibrio yellowstonii (strain ATCC 51303 / DSM 11347 / YP87): cobS (B5YL84)
- Thermoplasma acidophilum (strain ATCC 25905 / DSM 1728 / JCM 9062 / NBRC 15155 / AMRC-C165): cobS (Q9HJ91)
- Thermoplasma volcanium (strain ATCC 51530 / DSM 4299 / JCM 9571 / NBRC 15438 / GSS1): cobS (Q97BG1)
- Thermosipho africanus (strain TCF52B): cobS (B7IHD7)
- Thermosipho melanesiensis (strain DSM 12029 / CIP 104789 / BI429): cobS (A6LLB7)
- Thermosynechococcus vestitus (strain NIES-2133 / IAM M-273 / BP-1): cobS (Q8DJ91)
- Thiobacillus denitrificans (strain ATCC 25259 / T1): cobS (Q3SFE7)
- Treponema denticola (strain ATCC 35405 / DSM 14222 / CIP 103919 / JCM 8153 / KCTC 15104): cobS (Q73K39)
- Trichormus variabilis (strain ATCC 29413 / PCC 7937) (Anabaena variabilis): cobS (Q3M999)
- Vibrio cholerae serotype O1 (strain ATCC 39315 / El Tor Inaba N16961): cobS (Q9KSL8)
- Vibrio cholerae serotype O1 (strain ATCC 39541 / Classical Ogawa 395 / O395): cobS (A5F1U5)
- Vibrio cholerae serotype O1 (strain M66-2): cobS (C3LLT4)
- Vibrio parahaemolyticus serotype O3:K6 (strain RIMD 2210633): cobS (Q87Q45)
- Vibrio vulnificus (strain CMCP6): cobS (Q8D922)
- Vibrio vulnificus (strain YJ016): cobS (Q7MLF2)
- Xanthobacter versatilis: cobS (A7IB66)

This is EC 2.7.8.26, adenosylcobinamide-GDP ribazoletransferase.
Other names: cobalamin (5'-phosphate) synthase; cobalamin-5'-phosphate synthase; cobalamin synthase
Class: Transferases (EC 2.-.-.-) > Transferring phosphorus-containing groups (EC 2.7.-.-) > Transferases for other substituted phosphate groups (EC 2.7.8.-)
Comments:
- In Salmonella typhimurium LT2, under anaerobic conditions, CobU (EC 2.7.7.62 and EC 2.7.1.156), CobT (EC 2.4.2.21), CobC (EC 3.1.3.73) and CobS (EC 2.7.8.26) catalyze reactions in the nucleotide loop assembly pathway, which convert adenosylcobinamide (AdoCbi) into adenosylcobalamin (AdoCbl).
- CobT and CobC are involved in 5,6-dimethylbenzimidazole activation whereby 5,6-dimethylbenzimidazole is converted to its riboside, alpha-ribazole.
- The second branch of the nucleotide loop assembly pathway is the cobinamide (Cbi) activation branch where AdoCbi or adenosylcobinamide-phosphate is converted to the activated intermediate AdoCbi-GDP by the bifunctional enzyme CobU.
- CobS catalyzes the final step in adenosylcobalamin biosynthesis, which is the condensation of AdoCbi-GDP with alpha-ribazole to yield adenosylcobalamin.
